MNXR101464: Methanol exchange

Reaction: methanol [side 1] = methanol [side 2]
Mass and charge balanced. Transport between compartments.
Compounds:
- methanol (MNXM729799; chebi:17790), CH4O, charge 0, SMILES [H]OC([H])([H])[H]

The same reaction in each source database:
- BiGG EX_meoh_e (Methanol exchange): Methanol [model boundary] = Methanol [extracellular]
- BiGG MEOHt2 (Methanol diffusion): Methanol [cytosol] = Methanol [extracellular]
- BiGG MEOHtex (Methanol transport via diffusion (extracellular to periplasm)): Methanol [periplasm] = Methanol [extracellular]
- BiGG MEOHtly (Methanol transporter, lysosome): Methanol [lysosome] = Methanol [cytosol]
- BiGG MEOHtr (Methanol transporter, endoplasmic reticulum): Methanol [endoplasmic reticulum] = Methanol [cytosol]
- BiGG MEOHtrpp (Methanol reversible transport via diffusion (periplasm)): Methanol [cytosol] = Methanol [periplasm]
- MetaCyc TRANS-RXN0-459: methanol [inside] => methanol [outside]
- Rhea 34871: methanol(out) = methanol(in)
- ModelSEED rxn10570 (Methanol diffusion; MEOHt2; TRANS-RXN0-459.cp): Methanol [outside] = Methanol [inside]
- ModelSEED rxn29188 (TRANS-RXN0-459.cp; Methanol diffusion): Methanol [inside] = Methanol [outside]
- VMH MEOHt2: methanol [extracellular] => methanol [cytosol]
- VMH MEOHt2pp: methanol [periplasm] => methanol [cytosol]
- VMH MEOHtex: methanol [extracellular] => methanol [periplasm]
- VMH MEOHtly: methanol [cytosol] => methanol [lysosome]
- VMH MEOHtr: methanol [cytosol] => methanol [endoplasmic reticulum]
